MIR563 (Homo sapiens): relations recorded in Comparative Toxicogenomics Database

MIR563 is affected by 17beta-estradiol [PMID 22950660]; benzo[a]pyrene [PMID 27901495]; bisphenol A [PMID 31601247]; hydrogen peroxide [PMID 26339600]; progesterone [PMID 22950660].